Reaction: UDPglucose + Scopoletin <-> UDP + Scopolin (SABIO-RK)
Pathways: Biosynthesis of secondary metabolites; Phenylpropanoid biosynthesis
KEGG Reaction: R03594